Ankrah2021 - Genome scale metabolic model of Drosophila gut microbe Acetobacter pomorum (BioModels MODEL2002040003): Transport, Inner Membrane
Organism: Acetobacter pomorum
1 reaction and 1 gene.

- ATP [cytoplasm] + H2O [cytoplasm] + KDO(2)-lipid IV(A) [cytoplasm] -> ADP [cytoplasm] + H+ [cytoplasm] + KDO(2)-lipid IV(A) [periplasm] + Phosphate [cytoplasm]. KDO(2)-lipid IV A transport via ABC system (periplasm), encoded by ApDm4_0859.